Reaction: NADH (MNXM10) + 2-oxooctanedioic acid (MNXM114285) + CO2 (MNXM13) = (2R,3S)-iso(homo)3citrate (MNXM726967) + NAD(+) (MNXM8)
Not balanced or not checked.

The same reaction in each source database:
- ModelSEED: NAD + (-)threo-iso(homo)3citrate = NADH + CO2 + 2-oxooctanedioic acid

Names: threo-iso(homo)3citrate dehydrogenase; TIH3CD

Source identifiers: ModelSEED rxn10611
MetaNetX MNXR146554
